Source: MetaCyc pathway diagram

Processes:
1. ATP + HMP-P => HMP-PP + ADP
   catalysed by: THI21; THI20; ThiD; 4-amino-2-methyl-5-phosphomethylpyrimidine kinase
2. ATP + 5-(2-hydroxyethyl)-4-methylthiazole => ADP + 4-methyl-5-(2-phosphooxyethyl)thiazole + H+
   catalysed by: ThiM; YPL214C (inhibited by p-chloromercuribenzoate, 2-amino-4-methyl-5-hydroxyethylthiazole)
3. H+ + 4-methyl-5-(2-phosphooxyethyl)thiazole + HMP-PP => thiamine phosphate + diphosphate
   catalysed by: ThiE (needs or is activated by Mg2+) (inhibited by phosphoenolpyruvate, GTP, CTP, acetyl phosphate, ADP, diphosphate, UTP, ATP, Nω-phosphocreatine); YPL214C (inhibited by p-chloromercuribenzoate); ThiE; 4-amino-2-methyl-5-phosphomethylpyrimidine kinase
4. thiamine phosphate + H2O => phosphate + thiamine
   catalysed by: AT4G29530.1; AT5G32470; RsgA
5. H2O + thiamine => 4-amino-2-methyl-5-pyrimidinemethanol + H+ + 5-(2-hydroxyethyl)-4-methylthiazole
   catalysed by: THI20 (inhibited by 4-amino-2-methyl-5-pyrimidinemethanol); TenA
6. ATP + 4-amino-2-methyl-5-pyrimidinemethanol => ADP + H+ + HMP-P
   catalysed by: PdxK (inhibited by pyridoxine, 4-amino-2-methyl-5-pyrimidinemethanol); ThiD; THI21; ThiD (inhibited by pyridoxine); 4-amino-2-methyl-5-phosphomethylpyrimidine kinase; THI20
7. thiamine + ATP => H+ + thiamine diphosphate + AMP
   catalysed by: ThiN; thiamine pyrophosphokinase 2; YOR143C; thiamine pyrophosphokinase 1

Pathway name: thiamine diphosphate salvage IV (yeast)

Identifier: PWY-7356
